cysteamine dioxygenase
Rhea reaction RHEA:14409

Enzyme classification: EC 1.13.11.19, cysteamine dioxygenase
Equation: cysteamine + O2 = hypotaurine + H(+)
Participants:
- cysteamine [cysteaminium]: CHEBI:58029; formula C2H8NS, charge 1; SMILES [NH3+]CCS
- O2 [dioxygen]: CHEBI:15379; formula O2, charge 0; SMILES O=O
- hypotaurine [hypotaurine zwitterion]: CHEBI:57853; formula C2H7NO2S, charge 0; SMILES [NH3+]CCS(=O)[O-]
- H(+) [hydron]: CHEBI:15378; formula H, charge 1; SMILES [H+]
Reaction SMILES (left to right): [NH3+]CCS.O=O>>[NH3+]CCS(=O)[O-].[H+]
Status: approved, chemically balanced.
Gene Ontology function: GO:0047800 cysteamine dioxygenase activity
Cross-references: MetaCyc CYSTEAMINE-DIOXYGENASE-RXN; Reactome R-HSA-6814153.3; KEGG R02467

Enzymes curated in Swiss-Prot (3 proteins, 3 organisms):
- Homo sapiens (Human): ADO, 2-aminoethanethiol dioxygenase (Q96SZ5; physiological direction left-to-right; experimental; PMID:17581819, PMID:29752763, PMID:32601061)
- Mus musculus (Mouse): Ado, 2-aminoethanethiol dioxygenase (Q6PDY2; physiological direction left-to-right; experimental; PMID:17581819, PMID:32601061)
- Dictyostelium discoideum (Social amoeba): ado-1, Probable 2-aminoethanethiol dioxygenase (Q556I2)

Literature: PMID:6052430, PMID:17581819, PMID:5912113, PMID:1157952, PMID:3657558
